Organism: Homo sapiens
Modification: phosphorylation

Substrates and sites (the sources may list a subunit or partner of the modifying enzyme):
- DIXDC1: Ser381 [PhosphoSite]; Ser592 [PhosphoSite, REACH, Sparser; PMID 25042806]
- FEZ1: Ser58 [PhosphoSite, Sparser; PMID 27247180]
- HDAC7: Ser194 [HPRD, PhosphoSite, phosphoELM]
- MAP2: Ser184 [KEA; PMID 8631898]; Ser323 [KEA; PMID 8631898]; Ser354 [KEA; PMID 8631898]; Ser385 [HPRD, KEA; PMID 8631898]; Ser439 [KEA; PMID 8631898]; Ser443 [KEA; PMID 8631898]; Ser446 [KEA; PMID 8631898]; Ser474 [KEA; PMID 8631898]; Ser1540 [HPRD, KEA, PhosphoSite, SIGNOR; PMID 8631898]; Ser1679 [HPRD, KEA, PhosphoSite, SIGNOR; PMID 8631898]; Ser1710 [HPRD, KEA, PhosphoSite, SIGNOR; PMID 8631898]; Ser1795 [HPRD, KEA, PhosphoSite, SIGNOR, phosphoELM; PMID 8631898]; Ser1799 [HPRD, KEA, PhosphoSite, SIGNOR; PMID 8631898]; Ser1802 [HPRD, KEA, PhosphoSite, SIGNOR, phosphoELM; PMID 8631898]
- MAP4: Ser663 [KEA; PMID 8631898]; Ser928 [HPRD, KEA, PhosphoSite, SIGNOR; PMID 18767875, 20058876, 20068231, 20166139, 8631898]; Ser941 [HPRD, KEA, PhosphoSite, SIGNOR, phosphoELM; PMID 18669648, 20068231, 20166139, 8631898]; Ser1073 [HPRD, KEA, PhosphoSite, SIGNOR, phosphoELM; PMID 17693683, 18212344, 18452278, 18669648, 18707149, 19415658, 19651622, 20068231, 20166139, 8631898, 17081983]
- MAPT: Ser204 [KEA; PMID 10090741, 12387894, 7706316, 8999860, 9735171, 9771888, 9832145]; Thr231 [PhosphoSite]; Ser235 [HPRD, KEA; PMID 7706316, 7931292]; Ser247 [KEA; PMID 7706316, 8999860]; Ser262 [KEA, PhosphoSite; PMID 10090741, 12387894, 7706316, 8999860, 9735171, 9771888, 9832145]; Ser266 [KEA; PMID 7706316, 7931292]; Ser267 [KEA; PMID 10737616, 12387894, 12435421, 7706316, 9771888, 9832145]; Ser293 [KEA, PhosphoSite; PMID 7706316]; Ser298 [KEA; PMID 10737616, 12387894, 12435421, 7706316, 9771888, 9832145]; Ser305 [KEA, PhosphoSite; PMID 7706316, 8999860]; Ser320 [PhosphoSite]; Ser324 [KEA, PhosphoSite; PMID 7706316, 7931292]; Ser356 [KEA, PhosphoSite; PMID 10737616, 12387894, 12435421, 7706316, 9771888, 9832145]; Ser396 [PhosphoSite]; Ser422 [PhosphoSite]; Thr566 [HPRD, PhosphoSite, phosphoELM]; Ser579 [HPRD, KEA, REACH, SIGNOR, Sparser, dbPTM; PMID 10090741, 12387894, 7706316, 8999860, 9735171, 9771888, 9832145, 11172803, 21215781, 21776376, 24533944, 26834532, 27875990, 28222093, 32443670, 16443603, 19413330, 19451179]; Ser597 [HPRD, PhosphoSite, phosphoELM]; Ser610 [HPRD, KEA, dbPTM; PMID 7706316]; Ser622 [HPRD, KEA, dbPTM; PMID 7706316, 8999860]; Ser628 [HPRD, PhosphoSite]; Ser637 [SIGNOR; PMID 10090741]; Ser640 [HPRD, PhosphoSite, phosphoELM]; Ser641 [HPRD, KEA, SIGNOR, dbPTM; PMID 7706316, 7931292, 10090741, 21215781]; Ser655 [HPRD, PhosphoSite]; Ser659 [HPRD, PhosphoSite]; Ser673 [HPRD, KEA, REACH, SIGNOR, Sparser, dbPTM; PMID 10737616, 12387894, 12435421, 7706316, 9771888, 9832145, 10090741, 11172803, 21215781, 21776376, 7931292, 15822905]; Ser691 [HPRD, PhosphoSite]; Ser731 [HPRD, PhosphoSite, phosphoELM]; Ser757 [HPRD, PhosphoSite]
- TNK1: Ser502 [PhosphoSite, SIGNOR; PMID 34504101]

Enzyme: MARK1
Protein name: Serine/threonine-protein kinase MARK1